ATP synthase lipid-binding protein, mitochondrial (gene ATP5G1, UniProt P32876, BMDBP00718)

Organism: Bos taurus
Type: enzyme
General function: Energy production and conversion
Specific function: Mitochondrial membrane ATP synthase (F(1)F(0) ATP synthase or Complex V) produces ATP from ADP in the presence of a proton gradient across the membrane which is generated by electron transport complexes of the respiratory chain. F-type ATPases consist of two structural domains, F(1) - containing the extramembraneous catalytic core and F(0) - containing the membrane proton channel, linked together by a central stalk and a peripheral stalk. During catalysis, ATP synthesis in the catalytic domain of F(1) is coupled via a rotary mechanism of the central stalk subunits to proton translocation. Part of the complex F(0) domain. A homomeric c-ring of probably 10 subunits is part of the complex rotary element.

Associated metabolites:
Hydrogen